Text mining of the figure suggests these Homo sapiens genes: FOXM1, TH, SKP2, DUSP1, DUSP10
Text mining of the figure suggests these Mus musculus genes: ras, Foxm1, Th, Skp2, Dusp1, Dusp10

Caption: Crosstalk between RAS-ERK pathway and FOXM1. The ERK1/2 inhibitor DUSP1 may restrain the activity of RAS (RAS-GTP) and ERK1/2 signaling. The activation of FOXM1, an ERK1/2 target, and that of DUSP1, by phosphorylation of Ser296 residue allows the DUSP1 ubiquitination and proteasomal degradation. Active FOXM1 strongly influences genomic instability, cell G2-M progression, cell survival, and angiogenesis.
Paper: Experimental Models to Define the Genetic Predisposition to Liver Cancer. Rosa M. Pascale, et al. Cancers (Basel). 2019 Oct;11(10):1450. PMC6826893, F5
Pathway figure: Crosstalk between RAS-ERK pathway and FOXM1
